4,8,12-Trimethyltridecanoyl-CoA
KEGG compound C07296

[Properties]
* Formula: C37H66N7O17P3S
* Exact mass: 1005.3449
* Mol weight: 1005.9429

[Reactions]
* 4,8,12-Trimethyltridecanoyl-CoA + Propanoyl-CoA <=> 3-Oxopristanoyl-CoA + CoA (R05330, EC 2.3.1.176)

[Classification]
* Lipids > FA  Fatty acyls > FA07 Fatty esters > FA0705 Fatty acyl CoAs

[Cross-references]
* PubChem: 9505
* ChEBI: 15495
* LIPIDMAPS: LMFA07050259
* NIKKAJI: J2.765.001E
